Relations of Homo sapiens MIR4506 in Comparative Toxicogenomics Database, through Pathway Commons

MIR4506 is affected by benzo[a]pyrene [PMID 30157460]; benzo[e]pyrene [PMID 30157460]; methapyrilene [PMID 30157460].